EIF4ENIF1: innate immunity interactions
Curated in InnateDB. Organism: Homo sapiens.

EIF4E interacts with EIF4ENIF1 (physical association). two hybrid pooling approach, PMID 16189514; affinity chromatography technology, PMID 10856257
EIF4ENIF1 interacts with Eif4e (physical association). anti tag coimmunoprecipitation, epithelial cell, cervical cancer cell line, PMID 10856257